RAB19 (Homo sapiens): relations recorded in Comparative Toxicogenomics Database
Pathway Commons computed the links between genes from records about chemicals. Many just mean that two genes share a chemical or a treatment in the cited papers.

RAB19 is affected by CGP 52608 [PMID 28238834]; Resveratrol [PMID 23557933]; benzo[a]pyrene [PMID 27901495]; bisphenol A [PMID 25181051, 29275510, 31601247, 31715268, 32156529, 36851052].
RAB19 is in a complex with RORA.